RHOQP2 (Homo sapiens): relations recorded in Comparative Toxicogenomics Database

RHOQP2 is affected by valproic acid [PMID 19101580].